Olfr1137 (MGI:MGI:3030971)
Organism: Mus musculus
Type: Gene Ontology causal activity model

Annotated activities:
- Or5w14 acts causally upstream of or within G protein-coupled receptor signaling pathway [sequence alignment: PMID 14611657]
- Or5w14 acts causally upstream of or within sensory perception of smell [sequence alignment: PMID 14611657]
- Or5w14 has olfactory receptor activity [sequence alignment: PMID 14611657]
Other statements:
- Or5w14 (located in membrane) [sequence alignment: PMID 14611657]